# SMN complex (GEMIN2, GEMIN5, SMN1)

Organism: Homo sapiens
Source: CORUM
Cell line: HeLa cells
Purification: coimmunoprecipitation; cosedimentation through density gradient; fluorescence microscopy
Reference: PMID 17640873

The survival of motor neurons (SMN) complex is essential for the biogenesis of small nuclear ribonucleoprotein (snRNP) complexes in eukaryotic cells.

Subunits (3):
- GEMIN2 (gem nuclear organelle associated protein 2): Gem-associated protein 2
- GEMIN5 (gem nuclear organelle associated protein 5): Gem-associated protein 5
- SMN1 (survival of motor neuron 1, telomeric): Survival motor neuron protein

Functions: cytoplasm; SMN complex; SMN-Gemin2 complex
Disease: Spinal Muscular Atrophy
